Regulated entity: BRIP1
Type: protein
Organism: Homo sapiens
Identifier: Q9BX63
Protein name: Fanconi anemia group J protein

Curated causal relations that act on it:
- RPA1 (Replication protein A 70 kDa DNA-binding subunit) up-regulates the activity of BRIP1 by binding.
  Evidence (PMID 17596542; Homo sapiens): Our data are consistent with a model in which FANCJ associates with RPA in a DNA damage-inducible manner and through the protein interaction RPA stimulates FANCJ helicase to better unwind duplex DNA substrates. These findings identify RPA as the first regulatory partner of FANCJ.